MNXR160556: reaction in the MetaNetX namespace

Reaction: Diglucosyl-1,2 dipalmitoylglycerol (MNXM1092855) + Phosphatidylglycerol dihexadecanoyl (MNXM1093978) = Glycerophosphoglycoglycerolipid (MNXM1093075) + Monoglucosyl-1,2 dipalmitoylglycerol (MNXM1093383)
Not balanced or not checked.
Compounds:
- Diglucosyl-1,2 dipalmitoylglycerol (MNXM1092855; biggM:dgludpalmgl)
- Phosphatidylglycerol dihexadecanoyl (MNXM1093978; biggM:phosglcdihexdec)
- Glycerophosphoglycoglycerolipid (MNXM1093075; biggM:gpgl)
- Monoglucosyl-1,2 dipalmitoylglycerol (MNXM1093383; biggM:mglucsyldpalmgl)

The same reaction in each source database:
- BiGG PGHDGM: Glycerophosphoglycoglycerolipid + Monoglucosyl-1,2 dipalmitoylglycerol = Diglucosyl-1,2 dipalmitoylglycerol + Phosphatidylglycerol dihexadecanoyl
